Itraconazole
Gallus gallus, Comparative Toxicogenomics Database, MeSH D017964

Itraconazole results in decreased activity of protein:
- CYP27B1 (PMID 15328084)
